Pathway figure: Proposed miRNA-182/183 FOXO1 p21/27 signaling pathway
Paper: miR-182 and miR-183 Promote Cell Proliferation and Invasion by Targeting FOXO1 in Mesothelioma. Rui Suzuki, et al. Front Oncol. 2018;8:446. PMC6204457, F5
Candidate Homo sapiens genes, from OCR of the figure and alias matching: MIR182, MIR183, CDKN1A, TCEAL1, NSG1, H3P16, IFI27, PSMD9, ZNRD2, DCTN6, TMED7, H3P23, FOXO1

Caption: Proposed miRNA-182/183 FOXO1 p21/27 signaling pathway. (A) Inhibition of miR-182 and miR-183 upregulates the expression of FOXO1, which in turn inhibits cell proliferation probably by acting on its downstream targets, namely, p21 and p27, and invasive ability of mesothelioma cells. (B) Treatment with FOXO1 siRNA counteracts the inhibitory effects of miR-182 and miR-183. (C) Proposed mechanisms underlying the effects of miR-182 and miR-183 on cell proliferation and invasion assay through FOXO1.
